BioModels BIOMD0000000675: Chen2000_CellCycle

Organism: Saccharomyces cerevisiae
Publication: PMID 10637314, PMID 10098216, PMID 9552349
Annotated as: GO:0000075

This a model from the article:
Kinetic analysis of a molecular model of the budding yeast cell cycle.
Chen KC, Csikasz-Nagy A, Gyorffy B, Val J, Novak B, Tyson JJ. Mol Biol Cell 2000 Jan;11(1):369-91 10637314 ,
Abstract:
The molecular machinery of cell cycle control is known in more detail for budding yeast, Saccharomyces cerevisiae, than for any other eukaryotic organism. In recent years, many elegant experiments on budding yeast have dissected the roles of cyclin molecules (Cln1-3 and Clb1-6) in coordinating the events of DNA synthesis, bud emergence, spindle formation, nuclear division, and cell separation. These experimental clues suggest a mechanism for the principal molecular interactions controlling cyclin synthesis and degradation. Using standard techniques of biochemical kinetics, we convert the mechanism into a set of differential equations, which describe the time courses of three major classes of cyclin-dependent kinase activities. Model in hand, we examine the molecular events controlling "Start" (the commitment step to a new round of chromosome replication, bud formation, and mitosis) and "Finish" (the transition from metaphase to anaphase, when sister chromatids are pulled apart and the bud separates from the mother cell) in wild-type cells and 50 mutants. The model accounts for many details of the physiology, biochemistry, and genetics of cell cycle control in budding yeast.
This model was taken from the CellML repository and automatically converted to SBML.
The original model was: Chen KC, Csikasz-Nagy A, Gyorffy B, Val J, Novak B, Tyson JJ. (2000) - version=1.0
The original CellML model was created by:
Catherine Lloyd
The University of Auckland

Compartments: Yeast Cell (size 1) NCIT:C14271, GO:0007114

Species
- Cln2: initial 0.0078; fixed; UniProt P20438 CLN2
- SBF: initial 0.00273862; fixed; UniProt P11938 RAP1; GO:0033309
- Cdc20: initial 0.6848; fixed; UniProt P26309 CDC20
- Clb2: initial 0.1552; fixed; UniProt P24869 CLB2
- Cdc20_T: initial 0.8332; fixed; UniProt P26309 CDC20
- Hct1: initial 0.9946; fixed; UniProt P53197 CDH1
- Hct1_T: initial 1; fixed; UniProt P53197 CDH1
- Mcm1: initial 0.512776; fixed; UniProt P11746 MCM1
- Clb2_Sic1: initial 0.079; fixed; UniProt P38634 SIC1; UniProt P24869 CLB2
- Sic1: initial 0.0234; fixed; UniProt P38634 SIC1
- Swi5: initial 0.922651; fixed; UniProt P08153 SWI5
- Sic1_T: initial 0.1231; fixed; UniProt P38634 SIC1
- Clb5: initial 0.0407; fixed; UniProt P30283 CLB5
- Cln3: initial 0.00198415; fixed; UniProt P13365 CLN3
- MBF: initial 0.00273862; fixed; UniProt O14467 MBF1
- Clb5_Sic1: initial 0.0207; fixed; UniProt P30283 CLB5; UniProt P38634 SIC1
- Bck2: initial 0.00178416; fixed; UniProt P33306 BCK2
- Bck2_0: initial 0.0027; fixed; NCIT:C85644
- Cln3_max: initial 0.02; fixed
- Clb5_T: initial 0.0614; fixed; UniProt P30283 CLB5
- Clb2_T: initial 0.2342; fixed; UniProt P24869 CLB2

Rules and equations
- Vi_20 = {10 if time >= START_S and time < END_M; otherwise {10 - 9.9 * (time - END_M) / 12 if time >= END_M and time < END_M + 12; otherwise 0.1}}
- Clb2 = Clb2_T - Clb2_Sic1
- Mcm1 = 2 * ka_mcm * Clb2 * Ji_mcm / (ki_mcm + ka_mcm * Clb2 * Ji_mcm + ki_mcm * Ja_mcm - ka_mcm * Clb2 + ((ki_mcm + ka_mcm * Clb2 * Ji_mcm + ki_mcm * Ja_mcm - ka_mcm * Clb2)^2 - 4 * (ki_mcm - ka_mcm * Clb2) * ka_mcm * Clb2 * Ji_mcm)^(1 / 2))
- Sic1 = Sic1_T - (Clb2_Sic1 + Clb5_Sic1)
- Swi5 = 2 * ka_swi * Cdc20 * Ji_swi / (ki_swi + ki_swi_ * Clb2 + ka_swi * Cdc20 * Ji_swi + (ki_swi + ki_swi_ * Clb2) * Ja_swi - ka_swi * Cdc20 + ((ki_swi + ki_swi_ * Clb2 + ka_swi * Cdc20 * Ji_swi + (ki_swi + ki_swi_ * Clb2) * Ja_swi - ka_swi * Cdc20)^2 - 4 * (ki_swi + ki_swi_ * Clb2 - ka_swi * Cdc20) * ka_swi * Cdc20 * Ji_swi)^(1 / 2))
- Clb5 = Clb5_T - Clb5_Sic1
- Cln3 = Cln3_max * Dn3 * mass / (Jn3 + Dn3 * mass)
- Vi_t1 = ki_t1 + ki_t1_ * (Cln3 + epsiloni_t1_n2 * Cln2 + epsiloni_t1_b5 * Clb5 + epsiloni_t1_b2 * Clb2)
- Bck2 = Bck2_0 * mass
- Vd_b2 = kd_b2 * (Hct1_T - Hct1) + kd_b2_ * Hct1 + kd_b2__ * Cdc20
- Vd_b5 = kd_b5 + kd_b5_ * Cdc20
- Vd2_c1 = kd2_c1 * (epsilonc1_n3 * Cln3 + epsilonc1_k2 * Bck2 + Cln2 + epsilonc1_b5 * Clb5 + epsilonc1_b2 * Clb2)
- Va_sbf = ka_sbf * (Cln2 + epsilonsbf_n3 * (Cln3 + Bck2) + epsilonsbf_b5 * Clb5)
- SBF = 2 * Va_sbf * Ji_sbf / (ki_sbf + ki_sbf_ * Clb2 + Va_sbf * Ji_sbf + (ki_sbf + ki_sbf_ * Clb2) * Ja_sbf - Va_sbf + ((ki_sbf + ki_sbf_ * Clb2 + Va_sbf * Ji_sbf + (ki_sbf + ki_sbf_ * Clb2) * Ja_sbf - Va_sbf)^2 - 4 * Va_sbf * Ji_sbf * (ki_sbf + ki_sbf_ * Clb2 - Va_sbf))^(1 / 2))
- MBF = SBF
- D = 1.026 / mu - 32
- d(Cln2)/dt = mass * (ks_n2 + ks_n2_ * SBF) - kd_n2 * Cln2
- d(Cdc20)/dt = ka_20 * (Cdc20_T - Cdc20) - Cdc20 * (Vi_20 + kd_20)
- d(Cdc20_T)/dt = ks_20 + ks_20_ * Clb2 - kd_20 * Cdc20_T
- d(Hct1)/dt = (ka_t1 + ka_t1_ * Cdc20) * (Hct1_T - Hct1) / (Ja_t1 + Hct1_T - Hct1) - Vi_t1 * Hct1 / (Ji_t1 + Hct1)
- d(Clb2_Sic1)/dt = kas_b2 * Clb2 * Sic1 - Clb2_Sic1 * (kdi_b2 + Vd_b2 + kd1_c1 + Vd2_c1 / (Jd2_c1 + Sic1_T))
- d(Sic1_T)/dt = ks_c1 + ks_c1_ * Swi5 - Sic1_T * (kd1_c1 + Vd2_c1 / (Jd2_c1 + Sic1_T))
- d(Clb5_Sic1)/dt = kas_b5 * Clb5 * Sic1 - Clb5_Sic1 * (kdi_b5 + Vd_b5 + kd1_c1 + Vd2_c1 / (Jd2_c1 + Sic1_T))
- d(Clb5_T)/dt = mass * (ks_b5 + ks_b5_ * MBF) - Vd_b5 * Clb5_T
- d(Clb2_T)/dt = mass * (ks_b2 + ks_b2_ * Mcm1) - Vd_b2 * Clb2_T
- d(mass)/dt = mu * mass
- d(ORI)/dt = ks_ori * (Clb5 + epsilonori_b2 * Clb2) - kd_ori * ORI
- d(BUD)/dt = ks_bud * (Cln2 + Cln3 + epsilonbud_b5 * Clb5) - kd_bud * BUD
- d(SPN)/dt = ks_spn * Clb2 / (J_spn + Clb2) - kd_spn * SPN

Parameters
ks_n2 (ks_n2_prime) = 0; ks_n2_ (ks_n2_2prime) = 0.05; kd_n2 = 0.1; ks_b2 (ks_b2_prime) = 0.002; ks_b2_ (ks_b2_2prime) = 0.05; kd_b2 (kd_b2_prime) = 0.01; kd_b2_ (kd_b2_2prime) = 2; kd_b2__ (kd_b2_3prime) = 0.05; ks_b5 (ks_b5_prime) = 0.006; ks_b5_ (ks_b5_2prime) = 0.02; kd_b5 (kd_b5_prime) = 0.1; kd_b5_ (kd_b5_2prime) = 0.25
Jn3 = 6; Dn3 = 1; ks_c1 = 0.02; ks_c1_ (ks_c1_2prime) = 0.1; kas_b2 = 50; kdi_b2 = 0.05; kas_b5 = 50; kdi_b5 = 0.05; kd2_c1 = 0.3; epsilonc1_n3 = 20; epsilonc1_k2 = 2; epsilonc1_b5 = 1
epsilonc1_b2 = 0.067; ks_20 (ks_20_prime) = 0.005; ks_20_ (ks_20_2prime) = 0.06; ka_20 = 1; ki_20 (ki_20_prime) = 0.1; ki_20_ (ki_20_2prime) = 10; ka_t1 (ka_t1_prime) = 0.04; ka_t1_ (ka_t1_2prime) = 2; ki_t1 (ki_t1_prime) = 0; ki_t1_ (ki_t1_2prime) = 0.64; Ji_t1 = 0.05; Ja_t1 = 0.05
epsiloni_t1_n2 = 1; epsiloni_t1_b5 = 0.5; epsiloni_t1_b2 = 1; mass = 0.6608; mu = 0.005776; ORI = 0; ks_ori = 2; kd_ori = 0.06; epsilonori_b2 = 0.4; BUD = 0; ks_bud = 0.3; kd_bud = 0.06
epsilonbud_b5 = 1; SPN = 0; ks_spn = 0.08; kd_spn = 0.06; J_spn = 0.2; ka_sbf = 1; ki_sbf (ki_sbf_prime) = 0.5; ki_sbf_ (ki_sbf_2prime) = 6; Ji_sbf = 0.01; Ja_sbf = 0.01; epsilonsbf_n3 = 75; epsilonsbf_b5 = 0.5
ka_mcm = 1; ki_mcm = 0.15; Ji_mcm = 1; Ja_mcm = 1; ka_swi = 1; ki_swi (ki_swi_prime) = 0.3; ki_swi_ (ki_swi_2prime) = 0.2; Ji_swi = 0.1; Ja_swi = 0.1; kd1_c1 = 0.01; kd_20 = 0.08; Jd2_c1 = 0.05
END_M = 2000; START_S = 1000

Events
- Event detection for END_M: when SPN >= 1, set END_M = time
- Event detection for Cell Division and BUD/SPN reset: when Clb2 < 0.3, set mass = exp((-1) * mu * D) * mass, BUD = 0, SPN = 0
- Event detection for START_S: when ORI > 1, set START_S = time, END_M = time + 1000
- Event detection for ORI reset: when Clb2 + Clb5 < 0.2, set ORI = 0